MNXR146313: rubredoxin:NAD+ oxidoreductase

Reaction: NADH (MNXM10) + Oxidized rubredoxin (MNXM739058) = Reduced rubredoxin (MNXM739110) + NAD(+) (MNXM8)
Not balanced or not checked.
Compounds:
- NADH (MNXM10; chebi:57945), C21H27N7O14P2, charge -2, SMILES NC(=O)C1=CN([C@@H]2O[C@H](COP(=O)([O-])OP(=O)([O-])OC[C@H]3O[C@@H](N4C=NC5=C4N=CN=C5N)[C@H](O)[C@@H]3O)[C@@H](O)[C@H]2O)C=CC1
- Oxidized rubredoxin (MNXM739058; seedM:cpd11681)
- Reduced rubredoxin (MNXM739110; seedM:cpd11651)
- NAD(+) (MNXM8; chebi:57540), C21H26N7O14P2, charge -1, SMILES NC(=O)C1=CC=C[N+]([C@@H]2O[C@H](COP(=O)([O-])OP(=O)([O-])OC[C@H]3O[C@@H](N4C=NC5=C4N=CN=C5N)[C@H](O)[C@@H]3O)[C@@H](O)[C@H]2O)=C1
EC numbers: 1.18.1.1 (rubredoxin--NAD(+) reductase); 1.18.1.3 (ferredoxin--NAD(+) reductase); 1.18.1.4 (rubredoxin--NAD(P)(+) reductase)

The same reaction in each source database:
- ModelSEED rxn06071 (rubredoxin:NAD+ oxidoreductase; R02000; Rubredoxin-NAD reductase reversible; Rubredoxin:NAD+ oxidoreductase): NAD + Reduced rubredoxin = NADH + H+ + Oxidized rubredoxin
